Organism: Homo sapiens
Source: miRTarBase
Content: experimentally tested microRNA to target interactions; genes are those of the organism named

Weak evidence from HITS-CLIP, PMID 19536157 (7):
A1CF, ABHD15, CERS4, LRRC2, PPWD1, TRIP4, UNC80

Weak evidence from HITS-CLIP, PMID 23313552 (2):
- RHOBTB3 (Rho related BTB domain containing 3)
- SLC30A6 (solute carrier family 30 member 6)

Weak evidence from HITS-CLIP, PMID 23706177 (1):
- GSTO2 (glutathione S-transferase omega 2)

Weak evidence from HITS-CLIP, PMID 23824327 (4):
- MPV17L (MPV17 mitochondrial inner membrane protein like)
- PAFAH1B1 (platelet activating factor acetylhydrolase 1b regulatory subunit 1)
- RNF11 (ring finger protein 11)
- SLC9A8 (solute carrier family 9 member A8)

Weak evidence from HITS-CLIP, PMID 24906430 (1):
- PRKCB (protein kinase C beta)

Weak evidence from PAR-CLIP, PMID 21572407 (2):
- LIN28B (lin-28 RNA binding posttranscriptional regulator B)
- MAPK1IP1L (mitogen-activated protein kinase 1 interacting protein 1 like)

Weak evidence from PAR-CLIP, PMID 22012620 (3):
- PRR11 (proline rich 11)
- DCAF16 (DDB1 and CUL4 associated factor 16)
- PHF5A (PHD finger protein 5A)

Weak evidence from PAR-CLIP, PMID 22100165 (1):
FXYD2

Weak evidence from PAR-CLIP, PMID 23446348 (2):
- IGF2BP1 (insulin like growth factor 2 mRNA binding protein 1)
- OTX1 (orthodenticle homeobox 1)

Weak evidence from PAR-CLIP, PMID 23592263 (2):
- ABL1 (ABL proto-oncogene 1, non-receptor tyrosine kinase)
- TMEM64 (transmembrane protein 64)

Weak evidence from PAR-CLIP, PMID 26701625 (2):
DIAPH1, CDKN1A

Weak evidence from PAR-CLIP, PMID 27292025 (1):
UBBP4

microRNA: hsa-miR-4999-5p
